Reaction: (Z)-(4-hydroxyphenyl)acetaldehyde oxime (MNXM1370908) = (E)-4-hydroxyphenylacetaldehyde oxime (MNXM725973)
Mass and charge balanced.

The same reaction in each source database:
- KEGG: (E)-4-Hydroxyphenylacetaldehyde oxime <=> (Z)-4-Hydroxyphenylacetaldehyde oxime
- MetaCyc: (E)-(4-hydroxyphenyl)acetaldehyde oxime => (Z)-[(4-hydroxyphenyl)acetaldehyde oxime]
- Rhea: (E)-4-hydroxyphenylacetaldehyde oxime = (Z)-(4-hydroxyphenyl)acetaldehyde oxime
- ModelSEED: (E)-4-Hydroxyphenylacetaldehyde-oxime = (Z)-4-Hydroxyphenylacetaldehyde-oxime

Names: 4-hydroxyphenylacetaldehyde oxime monooxygenase
EC numbers: 1.14.14.37 (4-hydroxyphenylacetaldehyde oxime monooxygenase)
Source identifiers: KEGG R11442, MetaCyc RXN-18144, Rhea 50724, ModelSEED rxn45684
MetaNetX MNXR114737
